Organism: Homo sapiens

Regulation collected from pathway and interaction resources:
- SGTA (Small glutamine-rich tetratricopeptide repeat-containing protein alpha) activates [this gene product] [HINT, HPRD, HuRI, IntAct, Lit-BM-17, SIGNOR, SPIKE; PMID 23246001, 23533635, 25415308, 27193484, 14667819, 25416956, 31515488, 16777091, 24424410, 25036637, 16713569]
- CDK4 (Cyclin-dependent kinase 4) acts on [this gene product] [HINT, HPRD, Lit-BM-17, PhosphoPoint, SPIKE; PMID 17353931, 16169070, 16713569]
- CDK16 (Cyclin-dependent kinase 16) acts on [this gene product] [HPRD, PhosphoPoint, SPIKE; PMID 16169070, 16713569]
- ATR (Serine/threonine-protein kinase ATR) acts on [this gene product] [SPIKE; PMID 17478428]
- CILK1 (Serine/threonine-protein kinase ICK) acts on [this gene product] [HPRD, PhosphoSite, REACH, iPTMnet; PMID 20459822]
- Signalling regulators without a cited paper, each acts on [this gene product]: ATM [PhosphoSite, iPTMnet]
- EGR1 (Early growth response protein 1) regulates transcription of [this gene product] [ENCODE-proximal, PAZAR, ReMap, DoRothEA confidence B; PMID 20690147]
- FOXP3 (Forkhead box protein P3) regulates transcription of [this gene product] [HTRIdb; PMID 20554955]
- Phosphorylation at Ser26 by ATM [PhosphoSite]
- Phosphorylation at Ser218 by ATM [PhosphoSite]
- Phosphorylation at Thr1080 by CILK1 [HPRD, PhosphoSite, REACH; PMID 20459822]
- Binding partners, no direction known: AMFR [HINT, Lit-BM-17; PMID 21636303, 23246001, 24424410, 26424800]; ARPC3 [HPRD, SPIKE; PMID 16169070, 16713569]; ATN1 [HPRD, SPIKE; PMID 16713569]; ATXN2 [HPRD, SPIKE; PMID 16713569]; B2M [HPRD, SPIKE; PMID 16169070, 16713569]; [this gene product] [HINT, Lit-BM-17; PMID 23665563, 24133212, 25535373, 35271311, 36949045, 18055229]; CHN2 [HPRD, SPIKE; PMID 16169070, 16713569]; CRIPTO [HPRD, SPIKE; PMID 16169070, 16713569]; CSTF2 [HPRD, SPIKE; PMID 16169070, 16713569]; CTSB [HPRD, SPIKE; PMID 16169070, 16713569]; CTSE [HPRD, SPIKE; PMID 16169070, 16713569]; DNAJB11 [HPRD, Lit-BM-17, SPIKE; PMID 16169070, 21900206, 16713569]; DPT [HPRD, SPIKE; PMID 16169070, 16713569]; EDN1 [HPRD, SPIKE; PMID 16169070, 16713569]; EFEMP2 [HPRD, HuRI, SPIKE; PMID 16189514, 16713569]; ELP1 [HPRD, InnateDB, SPIKE; PMID 16169070, 16713569]; FKBP2 [HPRD, SPIKE; PMID 16169070, 16713569]; GET4 [HINT, HuRI, IntAct, Lit-BM-17, SPIKE; PMID 25535373, 26496610, 29042515, 33961781, 34887561, 35271311, 32296183, 23665563, 24981174, 26186194, 16713569]; GLRA2 [HPRD, SPIKE; PMID 16169070, 16713569]; IGFBP5 [HPRD, SPIKE; PMID 16169070, 16713569]; IMMT [HPRD, SPIKE; PMID 16169070, 16713569]; IQCG [HPRD, SPIKE; PMID 16169070, 16713569]; KLHL12 [HPRD, HuRI, IntAct, SPIKE; PMID 16189514, 25416956, 16713569]; MAPK6 [HINT, Lit-BM-17; PMID 26972000, 21900206]; MYDGF [HPRD, SPIKE; PMID 16169070, 16713569]; NBL1 [HPRD, SPIKE; PMID 10390159, 16713569]; NDUFA6 [HPRD, SPIKE; PMID 16169070, 16713569]; NOMO1 [HPRD, SPIKE; PMID 16169070, 16713569]; PELP1 [HPRD, SPIKE; PMID 16169070]; PLPP2 [HPRD, SPIKE; PMID 16169070, 16713569]
- Binding partners, no direction known: PRNP [HPRD, SPIKE; PMID 16169070, 16713569]; PRNP [HPRD, SPIKE; PMID 16169070, 16713569]; PRPF40A [HPRD, SPIKE; PMID 15231748, 16713569]; PTH [HPRD, SPIKE; PMID 16169070, 16713569]; PTPN12 [HPRD, SPIKE; PMID 15231748, 16713569]; RAB8A [HPRD, SPIKE; PMID 16169070, 16713569]; RCN2 [HPRD, SPIKE; PMID 16169070, 16713569]; REG1B [HPRD, Lit-BM-17, SPIKE; PMID 16169070, 21900206, 16713569]; RNF126 [HINT, HPRD, IntAct, Lit-BM-17, SPIKE; PMID 26496610, 27193484, 33961781, 35271311, 14667819, 25416956, 31515488, 32814053, 24981174, 26186194, 26508657, 16713569]; S100A4 [HPRD, SPIKE; PMID 16169070, 16713569]; SETDB1 [HPRD, SPIKE; PMID 16169070, 16713569]; SMN1 [HPRD, Lit-BM-17, SPIKE; PMID 16169070, 21900206, 16713569]; SPP1 [HINT, Lit-BM-17; PMID 22779921, 21988832]; STX5 [HINT, HPRD, Lit-BM-17, SPIKE; PMID 20676083, 16169070, 16713569]; TAC1 [HPRD, Lit-BM-17, SPIKE; PMID 16169070, 21900206, 16713569]; TENT5A [HPRD, SPIKE; PMID 15231748, 16713569]; TOMM20 [BioGRID, HPRD, SPIKE; PMID 33522017, 16169070, 16713569]; UBL4A [HINT, Lit-BM-17; PMID 19615732, 23246001, 25535373, 25713138, 26496610, 33961781, 34887561, 35271311, 20676083, 21636303, 24581120, 24981174]; UBL4B [HINT, HuRI; PMID 33961781]; UBL7 [HPRD, SPIKE; PMID 14667819, 16713569]; UBQLN4 [BioGRID, HPRD, Lit-BM-17, SPIKE; PMID 27113755, 16713569]; XRN1 [HPRD, Lit-BM-17, SPIKE; PMID 15231747, 26496610, 16713569]; ZFYVE9 [HPRD, SPIKE; PMID 15231748, 16713569]

Intercellular roles and location: cell surface ligand, extracellular, intracellular, ligand, secreted, transmembrane

Target: BAG6
Identifier: P46379
Protein name: Large proline-rich protein BAG6